Data on one enzyme class from the literature (BRENDA) (part 2 of 2)
Reaction: Exolytic removal of Delta4-unsaturated disaccharide residues from the non-reducing ends of both polymeric chondroitin/dermatan sulfates and their oligosaccharide fragments.

Huang, W.C.; Kuo, W.C.; Hsu, S.H.; Cheng, C.H.; Liu, J.C.; Cheng, H. Gait analysis of spinal cord injured rats after delivery of chondroitinase ABC and adult olfactory mucosa progenitor cell transplantation (2010), Neurosci. Lett., 472, 79-84.
Organisms: Proteus vulgaris
Substrates and products: chondroitin sulfate proteoglycan -> ? (ChABC digests the glycosaminoglycan side chain of chondroitin sulfate proteoglycan to promote axonal re-growth across the injured site)
Application: medicine (the combination of cell transplantation with ChABC may be a potent therapeutic strategy for spinal cord injury)

Nakamae, T.; Tanaka, N.; Nakanishi, K.; Kamei, N.; Sasaki, H.; Hamasaki, T.; Yamada, K.; Yamamoto, R.; Izumi, B.; Ochi, M. The effects of combining chondroitinase ABC and NEP1-40 on the corticospinal axon growth in organotypic co-cultures (2010), Neurosci. Lett., 476, 14-17.
Organisms: Proteus vulgaris
Substrates and products: chondroitin sulfate proteoglycan -> ? (ChABC digests the glycosaminoglycan side chain of chondroitin sulfate proteoglycan)

Huang, Y.; Hsu, S.; Chen, M.; Hsieh, C.; Kuo, W.; Cheng, H.; Huang, Y. Controlled release of chondroitinase ABC in chitosan-based scaffolds and PDLLA microspheres (2011), Carbohydr. Polym., 84, 788-793.
Organisms: Proteus vulgaris
Source tissue: commercial preparation
Application: biotechnology (preservation of ChABC activity during release by immobilizing ChABC in chitosan nerve conduits and encapsulating ChABC in poly(DL-lactic acid) microspheres using an appropriate stabilizer. Immobilizing ChABC in nerve conduitss markedly improves its stability. The activity of ChABC that is immobilized in chitosan nerve conduits by ionic bonding is 0.07 U/mg. 48% of this activity is retained at 48 h after immobilization. Poly(DL-lactic acid) microspheres, fabricated by the double emulsion method, are applied as carriers in the controlled release of ChABC. Stabilizers, including nanogold of 10 nm, polylysine of Mw 500-2000 and polylysine of Mw 20000-30000, are added to microspheres to maintain the activity of ChABC. Polylysine stabilizes ChABC most effectively. The ChABC activity is 0.0162 U/ml after seven days of release); medicine (preservation of ChABC activity during release by immobilizing ChABC in chitosan nerve conduits and encapsulating ChABC in poly(DL-lactic acid) microspheres using an appropriate stabilizer. Immobilizing ChABC in nerve conduitss markedly improves its stability. The activity of ChABC that is immobilized in chitosan nerve conduits by ionic bonding is 0.07 U/mg. 48% of this activity is retained at 48 h after immobilization. Poly(DL-lactic acid) microspheres, fabricated by the double emulsion method, are applied as carriers in the controlled release of ChABC. Stabilizers, including nanogold of 10 nm, polylysine of Mw 500-2000 and polylysine of Mw 20000-30000, are added to microspheres to maintain the activity of ChABC. Polylysine stabilizes ChABC most effectively. The ChABC activity is 0.0162 U/ml after seven days of release)

Wang, W.; Cai, X.; Han, N.; Han, W.; Sugahara, K.; Li, F. Sequencing of chondroitin sulfate oligosaccharides using a novel exolyase from a marine bacterium that degrades hyaluronan and chondroitin sulfate/dermatan sulfate (2017), Biochem. J., 474, 3831-3848 .
Organisms: Vibrio sp. FC509
Substrates and products: 2-aminobenzamide-labeled chondroitin sulfate-C hexasaccharide -> unsaturated 2-aminobenzamide-labeled chondroitin sulfate-C disaccharide + ?; 2-aminobenzamide-labeled chondroitin sulfate-C tetrasaccharide -> unsaturated 2-aminobenzamide-labeled chondroitin sulfate-C disaccharide + disaccharide; chondroitin sulfate A -> unsaturated chondroitin sulfate A disaccharides; chondroitin sulfate C -> unsaturated chondroitin sulfate C disaccharides; chondroitin sulfate D -> unsaturated chondroitin sulfate D disaccharides; chondroitin sulfate E -> unsaturated chondroitin sulfate E disaccharides; dermatan sulfate -> unsaturated dermatan disaccharides; hyaluronan -> unsaturated hyaluronan disaccharides; no substrate: 2-aminobenzamide-labeled hyaluronan oligosaccharides, 2-aminobenzamide-labeled unsulfated chondroitin oligisaccharides, 2-aminobenzamide-labeled dermatan sulfate oligisaccharides
Specific activity: 750 µmol/min/mg (substrate dermatan sulfate, pH 7.0, 30°C); 800 µmol/min/mg (substrate hyaluronan, pH 7.0, 30°C); 1210 µmol/min/mg (substrate chondroitin sulfate C, pH 7.0, 30°C); 1230 µmol/min/mg (substrate chondroitin sulfate A, pH 7.0, 30°C); 1350 µmol/min/mg (substrate chondroitin sulfate D, pH 7.0, 30°C); 1480 µmol/min/mg (substrate chondroitin sulfate E, pH 7.0, 30°C)
Localisation: soluble (recombinant protein)
Subunits: x * 114700, calculated from sequence, x * 115000, SDS-PAGE
pH optimum: 7
pH range: 6 (about 60% of maximum activity)
Temperature optimum: 30 °C
pI: 5.2 (calculated from sequence)
Cloning: expression in Escherichia coli
Purification: recombinant protein
Application: analysis (enzyme combined with chodroitin sulfatase ABC, EC 4.2.2.4, can be applied for the sequencing of chondroitin sulfate hexa- and octasaccharides with complex structures)

Enzyme: EC 4.2.2.21: chondroitin-sulfate-ABC exolyase.
Huang 2010, Names used: chABC; chondroitinase ABC
Nakamae 2010, Names used: chABC; chondroitinase ABC
Wang 2017, Protein: A0A077ERI8
Wang 2017, Names used: HCLase